tRNA splicing ligase
Homo sapiens, CORUM

ZBTB8OS (ARCH), a protein of previously unknown function, is required for full activity of the human tRNA ligase complex and, in cooperation with DDX1, facilitates the formation of an RTCB–guanylate intermediate central to mammalian RNA ligation.

Synonyms: C14orf166-C2orf49-DDX1-FAM98B-RTCB-ZBTB8OS complex
Functions: RNA splicing, via endonucleolytic cleavage and ligation; tRNA-splicing ligase complex
Cell line: HEK293 cells
Purification: anti tag coimmunoprecipitation
Reference: PMID 24870230

Subunits (6):
- DDX1 (DEAD-box helicase 1): ATP-dependent RNA helicase DDX1
- RTCB (RNA 2',3'-cyclic phosphate and 5'-OH ligase): RNA-splicing ligase RtcB homolog
- RTRAF (RNA transcription, translation and transport factor): RNA transcription, translation and transport factor protein
- TSLIG1 (tRNA splicing ligase complex subunit 1): Protein archease
- TSLIG2 (tRNA splicing ligase complex subunit 2): Ashwin
- TSLIG3B (tRNA splicing ligase complex subunit 3B): Protein FAM98B
